MNXR196937: reaction in the MetaNetX namespace

Reaction: (2S)-2-Amino-8-hydroxyoctanoic acid (MNXM148305) + O2 (MNXM735438) = L-2-aminooctanedioate (MNXM148308) + H(+) (MNXM1) + H2O (WATER)
Mass and charge balanced.
Compounds:
- (2S)-2-Amino-8-hydroxyoctanoic acid (MNXM148305; chebi:177514), C8H17NO3, charge 0, SMILES N[C@@H](CCCCCCO)C(=O)O
- O2 (MNXM735438; chebi:15379), O2, charge 0, SMILES O=O
- L-2-aminooctanedioate (MNXM148308; metacycM:CPD-17965), C8H14NO4, charge -1, SMILES [NH3+][C@@H](CCCCCC(=O)[O-])C(=O)[O-]
- H(+) (MNXM1; mnx:PROTON), H, charge 1, SMILES [H+]
- H2O (WATER; mnx:WATER), H2O, charge 0, SMILES [H]O[H]

The same reaction in each source database:
- MetaCyc RXN-16674: L-2-amino-8-hydroxyoctanoate + dioxygen => L-2-aminooctanedioate + H2O + H+
